multiple organisms: enzymatic reactions outside pathways, EC 1.19

Source: MetaCyc

Reactions:
- a reduced flavodoxin + NADP+ <=> an oxidized flavodoxin + NADPH + H+ (EC 1.19.1.1; FLAVONADPREDUCT-RXN)
   enzyme: flavodoxin-NADP+ oxidoreductase, gene not recorded (protein ferredoxin-NADP+ oxidoreductase)
   enzyme: flavodoxin-NADP oxidoreductase [Synechococcus elongatus], encoded by petH (Q31PL1); located in thylakoid membrane
   enzyme: flavodoxin-NADP+ reductase [Escherichia coli], encoded by fpr (b3924); cofactors: FAD
